Receptor: COL4A1
Organism: Homo sapiens
Protein name: Collagen alpha-1(IV) chain

Ligands in cell-cell communication lists:
1. VWF (von Willebrand factor): listed by Cellinker (via LIANA)